Regulon: T-box(Tyr) regulon
Species: Clostridium leptum DSM 753
Database: RegPrecise 3
Biological process: Amino acid metabolism
Effector: Tyr-tRNA
Regulator family: RF00230
Regulog: T-box(Tyr) - Clostridiaceae
Regulator type: RNA regulatory element
Size: 1 genes in 1 operons
Method: comparative genomics reconstruction; positions are relative to the first gene's start codon

Regulated operons:
- tyrS. Element: CATATCGGCTGTGAA... at -296 (score 129.5). Genes: tyrS (CLOLEP_03157): Tyrosyl-tRNA synthetase (EC 6.1.1.1) ## cluster 1.
